A lipid-related gene of Rattus norvegicus (LIPID MAPS Proteome Database).

EC Number: 3.6.1.52
Biophysicochemical Properties: Kinetic parameters: KM=340 nM for PP-InsP5; KM=34 nM for [PP]2-InsP4;
Catalytic Activity: Diphospho-myo-inositol polyphosphate + H(2)O = myo-inositol polyphosphate + phosphate
Cofactor: Name=Mg(2+); Xref=ChEBI:CHEBI:18420; Evidence= ; Note=Binds 3 Mg(2+) ions per subunit. ;
Enzyme Regulation: Inhibited by fluoride and InsP6
Function: Cleaves a beta-phosphate from the diphosphate groups in PP-InsP5 (diphosphoinositol pentakisphosphate) and [PP]2-InsP4 (bisdiphosphoinositol tetrakisphosphate), suggesting that it may play a role in signal transduction. InsP6 (inositol hexakisphophate) is not a substrate. Acts as a negative regulator of the ERK1/2 pathway. Also able to catalyze the hydrolysis of dinucleoside oligophosphates, with Ap6A and Ap5A being the preferred substrates. The major reaction products are ADP and p4a from Ap6A and ADP and ATP from Ap5A. Also able to hydrolyze 5- phosphoribose 1-diphosphate
Similarity: Belongs to the Nudix hydrolase family. DIPP subfamily
Similarity: Contains 1 nudix hydrolase domain
Subcellular Location: Cytoplasm .
Subunit: Monomer
Reactome pathways: Inositol phosphate metabolism; Metabolism; Synthesis of pyrophosphates in the cytosol
GO function: diphosphoinositol-polyphosphate diphosphatase activity (ISS); inositol-1,5-bisdiphosphate-2,3,4,6-tetrakisphosphate 1-diphosphatase activity (IEA); inositol-1,5-bisdiphosphate-2,3,4,6-tetrakisphosphate 5-diphosphatase activity (IEA); inositol-1-diphosphate-2,3,4,5,6-pentakisphosphate diphosphatase activity (IEA); inositol-3,5-bisdiphosphate-2,3,4,6-tetrakisphosphate 5-diphosphatase activity (IEA); inositol-3-diphosphate-1,2,4,5,6-pentakisphosphate diphosphatase activity (IEA); inositol-5-diphosphate-1,2,3,4,6-pentakisphosphate diphosphatase activity (IEA); inositol diphosphate tetrakisphosphate diphosphatase activity (IEA); magnesium ion binding (ISS)
GO process: diphosphoinositol polyphosphate catabolic process (ISS)
GO component: cytoplasm (IEA); extracellular vesicular exosome (IEA)
Domains: NUDIX hydrolase domain; NUDIX hydrolase domain-like; NUDIX hydrolase, conserved site

The entry described above is Nudt3, nudix (nucleoside diphosphate linked moiety X)-type motif 3 (Rattus norvegicus).